# 4-Nitrocatechol + Oxygen + 3 H+ <=> Benzene-1,2,4-triol + Nitrite + H2O
KEGG reaction R05265

Equation
4-Nitrocatechol + Oxygen + 3 H+ <=> Benzene-1,2,4-triol + Nitrite + H2O

Compounds
  H2O (C00001, H2O)
  Oxygen (C00007, O2)
  H+ (C00080, H)
  Nitrite (C00088, HNO2)
  4-Nitrocatechol (C02235, C6H5NO4)
  Benzene-1,2,4-triol (C02814, C6H6O3)

Substrate-product pairs
  4-Nitrocatechol / Benzene-1,2,4-triol (RC01314)

Pathways
  Aminobenzoate degradation (map00627)
  Microbial metabolism in diverse environments (map01120)

Enzymes
  (EC 1.14.-.-)
